SBML model, repository sybila/biodivine-boolean-models: source

Organism: Homo sapiens


Species
- ASC:MAVS:TRAF3_complex_cell: symbol csa29; levels 0-1; UniProt Q9ULZ3 PYCARD; UniProt Q13114 TRAF3
- NLRP3:SUGT1:HSP90_complex: symbol csa6; levels 0-1; UniProt P08238 HSP90AB1; UniProt Q96P20 NLRP3; UniProt Q9Y2Z0 SUGT1
- TRAF3:SARS Orf3a_complex_cell: symbol csa30; levels 0-1; fixed; UniProt P59632; UniProt Q13114 TRAF3
- NLRP3 oligomer:ASC:proCaspase1_complex: symbol csa10; levels 0-1; UniProt P29466 CASP1; UniProt Q9ULZ3 PYCARD; UniProt Q96P20 NLRP3
- Caspase-1 Tetramer_complex: symbol csa5; levels 0-1; UniProt P29466 CASP1
- TXNIP:NLRP3_complex: symbol csa3; levels 0-1; UniProt Q9H3M7 TXNIP; UniProt Q96P20 NLRP3
- CASP1(120-197):CASP1(317-404)_complex: symbol csa7; levels 0-1; UniProt P29466 CASP1
- ASC:MAVS:TRAF3_complex_cell: symbol csa27; levels 0-1; UniProt Q9ULZ3 PYCARD; UniProt Q13114 TRAF3
- NF-KB COMPLEX:IKBA_complex: symbol csa21; levels 0-1; UniProt P19838 NFKB1
- Nf-KB Complex_complex_cell: symbol csa22; levels 0-1; UniProt P19838 NFKB1; UniProt Q00653 NFKB2
- Nf-KB Complex_complex_nucleus: symbol csa23; levels 0-1; UniProt P19838 NFKB1; UniProt Q00653 NFKB2
- Thioredoxin:TXNIP_complex: symbol csa1; levels 0-1; UniProt P10599 TXN; UniProt Q9H3M7 TXNIP
- ASC:MAVS_complex: symbol csa28; levels 0-1; UniProt Q9ULZ3 PYCARD
- TRAF3:SARS Orf3a_complex_cell: symbol csa24; levels 0-1; UniProt P59632; UniProt Q13114 TRAF3
- SUGT1:HSP90AB1_complex: symbol csa4; levels 0-1; UniProt P08238 HSP90AB1; UniProt Q9Y2Z0 SUGT1
- Reactive Oxygen Species_simple_molecule: symbol sa1; levels 0-1; CHEBI:26523
- Orf3a: symbol sa3; levels 0-1; fixed; UniProt P59632
- TXN_cell: symbol sa7; levels 0-1; fixed; UniProt P10599 TXN
- TXNIP: symbol sa8; levels 0-1; UniProt Q9H3M7 TXNIP
- proIL-18_cell: symbol sa14; levels 0-1; UniProt Q14116 IL18
- proIL-1B_cell: symbol sa15; levels 0-1; UniProt P01584 IL1B
- IL-18_cell: symbol sa16; levels 0-1; UniProt Q14116 IL18
- IL-1B_cell: symbol sa17; levels 0-1; UniProt P01584 IL1B
- proIL-18_cell: symbol sa18; levels 0-1; UniProt Q14116 IL18
- IL-18_default_compartment: symbol sa20; levels 0-1; UniProt Q14116 IL18
- IL-1B_default_compartment: symbol sa21; levels 0-1; UniProt P01584 IL1B
- CTSG: symbol sa26; levels 0-1; fixed; UniProt P08311 CTSG
- IKBA_phosphorylated_phosphorylated: symbol sa82; levels 0-1; fixed
- p50: symbol sa83; levels 0-1; UniProt P19838 NFKB1
- p105_ubiquitinated: symbol sa84; levels 0-1; UniProt P19838 NFKB1
- p65: symbol sa86; levels 0-1; fixed; UniProt Q00653 NFKB2
- PAMPs_phenotype: symbol sa90; levels 0-1; fixed; GO:0002221
- DAMPs_phenotype: symbol sa91; levels 0-1; fixed; GO:0002221
- NLRP3: symbol sa92; levels 0-1; fixed; UniProt Q96P20 NLRP3
- proIL-18_rna: symbol sa93; levels 0-1; GeneID 3606
- proIL-1B_rna: symbol sa94; levels 0-1; GeneID 3553
- TRAF3: symbol sa99; levels 0-1; UniProt Q13114 TRAF3
- MAVS: symbol sa102; levels 0-1; UniProt Q7Z434 MAVS
- ASC: symbol sa104; levels 0-1; fixed; UniProt Q9ULZ3 PYCARD
- NLRP3 Elicitor Small Molecules_simple_molecule: symbol sa135; levels 0-1; fixed; CHEBI:46661; CHEBI:16336; CHEBI:30563
- NLRP3 Elicitor Proteins: symbol sa136; levels 0-1; fixed; UniProt P05067 APP; UniProt P09616 hly
- E_Golgi apparatus: symbol sa140; levels 0-1; fixed; UniProt P59637 E
- Ca2+_ion: symbol sa142; levels 0-1; CHEBI:29108
- E_endoplasmic reticulum-Golgi intermediate compartment: symbol sa146; levels 0-1; fixed; UniProt P59637 E
- Heme_simple_molecule: symbol sa152; levels 0-1; fixed; CHEBI:30413
- NADPH_simple_molecule: symbol sa153; levels 0-1; fixed; CHEBI:16474
- O2_simple_molecule: symbol sa154; levels 0-1; fixed; CHEBI:15379
- NADP+_simple_molecule: symbol sa155; levels 0-1; CHEBI:18009
- Biliverdin_simple_molecule: symbol sa156; levels 0-1; CHEBI:17033
- H2O_simple_molecule: symbol sa157; levels 0-1; CHEBI:15377
- CO_simple_molecule: symbol sa158; levels 0-1; CHEBI:17245
- HMOX1: symbol sa161; levels 0-1; fixed; UniProt P09601 HMOX1
- Fe2+_ion: symbol sa163; levels 0-1; CHEBI:29033
- CASP1_cell: symbol sa170; levels 0-1
- CASP1_cell: symbol sa171; levels 0-1
- proIL-1B_cell: symbol sa172; levels 0-1; UniProt P01584 IL1B
- TXN_cell: symbol sa175; levels 0-1; UniProt P10599 TXN

Logical rules
- ASC:MAVS:TRAF3_complex_cell (csa29): level 1 if csa28 = 1 and sa99 = 1; otherwise 0
   inputs: ASC:MAVS_complex (activates), TRAF3 (activates)
   PMID 25847972
   MAVS serves as a scaffold to recruit the E3 ubiquitin ligase TRAF3.
- NLRP3:SUGT1:HSP90_complex: level 1 if sa92 = 1 and csa4 = 1; otherwise 0
   inputs: NLRP3 (activates), SUGT1:HSP90AB1_complex (activates)
   https://identifiers.org/reactome:R-HSA-873951.2 Reactome ID: R-HSA-873951.2
- NLRP3 oligomer:ASC:proCaspase1_complex: level 1 if csa10 = 1 and sa26 = 1 or csa27 = 1 or (sa91 = 1 or sa90 = 1 or sa135 = 1 or sa136 = 1 or sa1 = 1 or csa3 = 1 or sa142 = 1) and csa6 = 1; otherwise 0
   inputs: NLRP3 oligomer:ASC:proCaspase1_complex (activates), CTSG (activates), ASC:MAVS:TRAF3_complex_cell (csa27) (activates), NLRP3:SUGT1:HSP90_complex (activates), DAMPs_phenotype (activates), PAMPs_phenotype (activates), NLRP3 Elicitor Small Molecules_simple_molecule (activates), NLRP3 Elicitor Proteins (activates), Reactive Oxygen Species_simple_molecule (activates), TXNIP:NLRP3_complex (activates), Ca2+_ion (activates)
   PMID 25847972, PMID 25847972, PMID 25847972, PMID 25847972, PMID 29789363, PMID 26331680
   ASC and NLRP3 recruit procaspase-1 (inactive) through the ASC CARD domain. (Guan et. al 2015). https://identifiers.org/reactome:R-HSA-844612.2 Reactome ID: R-HSA-844612.2 https://identifiers.org/reactome:R-HSA-448678.3 Reactome ID: R-HSA-448678.3 Active NLP3 oligomers recruit ASC through pyrin domain (PYD) interaction (Guan et. al. 2015) https://identifiers.org/reactome:R-HSA-844610.2 Reactome ID: R-HSA-844610.2 ASC undergoes K63-linked ubiquitination by TRAF3. This encourages ASCspeck formation and inflammasome assembly (Guan et. al. 2015).. NLRP3 serves as the sensor for inflammasome activat
- Caspase-1 Tetramer_complex: level 1 if csa7 = 1; otherwise 0
   inputs: CASP1(120-197):CASP1(317-404)_complex (activates)
   https://identifiers.org/reactome:R-HSA-448702.2 Reactome ID: R-HSA-448702.2
- TXNIP:NLRP3_complex: level 1 if sa92 = 1 and sa8 = 1; otherwise 0
   inputs: NLRP3 (activates), TXNIP (activates)
   https://identifiers.org/reactome:R-HSA-1250272.3 Reactome ID: R-HSA-1250272.3
- CASP1(120-197):CASP1(317-404)_complex: level 1 if csa10 = 1 and sa26 = 1 or csa10 = 1 and sa26 = 1; otherwise 0
   inputs: NLRP3 oligomer:ASC:proCaspase1_complex (activates), CTSG (activates)
   https://identifiers.org/reactome:R-HSA-448673.1 Reactome ID: R-HSA-448673.1 https://identifiers.org/reactome:R-HSA-448678.3 Reactome ID: R-HSA-448678.3 https://identifiers.org/reactome:R-HSA-448678.3 Reactome ID: R-HSA-448678.3
- ASC:MAVS:TRAF3_complex_cell (csa27): level 1 if csa29 = 1 and csa24 = 1; otherwise 0
   inputs: ASC:MAVS:TRAF3_complex_cell (csa29) (activates), TRAF3:SARS Orf3a_complex_cell (csa24) (activates)
   PMID 25847972, PMID 31034780
   ASC undergoes K63-linked ubiquitination by TRAF3. This encourages ASCspeck formation and inflammasome assembly (Guan et. al. 2015). TRAF3-dependant ubiquitination of ASC is enhanced by SARS Orf3a, leading to robust secretion of IL-1B in cell line models (Siu et. al. 2019).
- NF-KB COMPLEX:IKBA_complex: level 1 if sa82 = 1 and csa22 = 1; otherwise 0
   inputs: IKBA_phosphorylated_phosphorylated (activates), Nf-KB Complex_complex_cell (activates)
   IKBA sequestration of p50:p65 heterodimer inhibits translocation of Nf-kB complex to nucleus.
- Nf-KB Complex_complex_cell: level 1 if sa83 = 1 and sa86 = 1; otherwise 0
   inputs: p50 (activates), p65 (activates)
   PMID 31034780
- Nf-KB Complex_complex_nucleus: level 1 if csa22 = 1 and csa21 = 0; otherwise 0
   inputs: Nf-KB Complex_complex_cell (activates), NF-KB COMPLEX:IKBA_complex (inhibits)
   Reactome ID: R-HSA-2730894.4
- Thioredoxin:TXNIP_complex: level 1 if sa8 = 1 and sa7 = 1; otherwise 0
   inputs: TXNIP (activates), TXN_cell (sa7) (activates)
   Reactome ID: R-HSA-1250264.2
- ASC:MAVS_complex: level 1 if sa104 = 1 and sa102 = 1; otherwise 0
   inputs: ASC (activates), MAVS (activates)
   PMID 25847972
   MAVS is activated by RIG-I and MDA5 in response to dsRNA detection in the cytoplasm. MAVS then binds ASC (Guan et. al. 2015).
- TRAF3:SARS Orf3a_complex_cell (csa24): level 1 if sa3 = 1 and sa99 = 1; otherwise 0
   inputs: Orf3a (activates), TRAF3 (activates)
   PMID 31034780
   Orf3a contains a TRAF3 binding domain located at aa 36-40. In human cell line models, TRAF3 binding is necessary for Orf3a-mediated activation of NF-kB and the NLRP3 inflammasome (Siu et. al. 2019).
- SUGT1:HSP90AB1_complex: level 1 if (sa91 = 1 or sa90 = 1 or sa135 = 1 or sa136 = 1 or sa1 = 1 or csa3 = 1 or sa142 = 1) and csa6 = 1; otherwise 0
   inputs: NLRP3:SUGT1:HSP90_complex (activates), DAMPs_phenotype (activates), PAMPs_phenotype (activates), NLRP3 Elicitor Small Molecules_simple_molecule (activates), NLRP3 Elicitor Proteins (activates), Reactive Oxygen Species_simple_molecule (activates), TXNIP:NLRP3_complex (activates), Ca2+_ion (activates)
   PMID 29712950, PMID 17435760, PMID 25847972, PMID 29789363, PMID 26331680, PMID 25770182
   https://identifiers.org/reactome:R-HSA-874087.2 Reactome ID: R-HSA-874087.2 NLRP3 serves as the sensor for inflammasome activation. Upon stimulation by various sources, NLRP3s form oligomers to begin inflammasome assembly (Guan et. al. 2015). Reactome ID: R-HSA-1296421.1 Reactome ID: R-HSA-844440.2 Reactome ID: R-HSA-1306876.2
- Reactive Oxygen Species_simple_molecule: level 1 if sa158 = 0; otherwise 0
   inputs: CO_simple_molecule (inhibits)
   PMID 28356568, PMID 25770182
- TXNIP: level 1 if csa1 = 1; otherwise 0
   inputs: Thioredoxin:TXNIP_complex (activates)
   Reactome ID: R-HSA-1250253.2
- proIL-18_cell (sa14): level 1 if sa93 = 1; otherwise 0
   inputs: proIL-18_rna (activates)
- proIL-1B_cell (sa15): level 1 if sa94 = 1; otherwise 0
   inputs: proIL-1B_rna (activates)
- IL-18_cell: level 1 if sa14 = 1 and csa5 = 1; otherwise 0
   inputs: proIL-18_cell (sa14) (activates), Caspase-1 Tetramer_complex (activates)
   https://identifiers.org/reactome:R-HSA-448703.4 Reactome ID: R-HSA-448703.4
- IL-1B_cell: level 1 if sa15 = 1 and csa5 = 1; otherwise 0
   inputs: proIL-1B_cell (sa15) (activates), Caspase-1 Tetramer_complex (activates)
   https://identifiers.org/reactome:R-HSA-448703.4 Reactome ID: R-HSA-448703.4
- proIL-18_cell (sa18): level 1 if sa14 = 1 and csa5 = 1; otherwise 0
   inputs: proIL-18_cell (sa14) (activates), Caspase-1 Tetramer_complex (activates)
   https://identifiers.org/reactome:R-HSA-448703.4 Reactome ID: R-HSA-448703.4
- IL-18_default_compartment: level 1 if sa16 = 1; otherwise 0
   inputs: IL-18_cell (activates)
   https://identifiers.org/reactome:R-HSA-449058.1 Reactome ID: R-HSA-449058.1
- IL-1B_default_compartment: level 1 if sa17 = 1; otherwise 0
   inputs: IL-1B_cell (activates)
   https://identifiers.org/reactome:R-HSA-449058.1 Reactome ID: R-HSA-449058.1
- p50: level 1 if sa84 = 1; otherwise 0
   inputs: p105_ubiquitinated (activates)
   PMID 31034780
   Proteolyic cleavage of p105 into p50 is enhanced by Orf3a in a TRAF3 dependant manner in human cell lines (Siu et. al. 2019).
- p105_ubiquitinated: level 1 if csa30 = 1; otherwise 0
   inputs: TRAF3:SARS Orf3a_complex_cell (csa30) (activates)
   PMID 31034780
   Ubiquitination of p105 by TRAF3 is enhanced by Orf3a and leads to proteolytic cleavage of p105 (Siu et. al. 2019).
- proIL-18_rna: level 1 if csa23 = 1; otherwise 0
   inputs: Nf-KB Complex_complex_nucleus (activates)
   PMID 31034780
- proIL-1B_rna: level 1 if csa23 = 1; otherwise 0
   inputs: Nf-KB Complex_complex_nucleus (activates)
   PMID 31034780
- TRAF3: level 1 if csa27 = 1; otherwise 0
   inputs: ASC:MAVS:TRAF3_complex_cell (csa27) (activates)
   PMID 25847972
   ASC undergoes K63-linked ubiquitination by TRAF3. This encourages ASCspeck formation and inflammasome assembly (Guan et. al. 2015)..
- MAVS: level 1 if csa27 = 1; otherwise 0
   inputs: ASC:MAVS:TRAF3_complex_cell (csa27) (activates)
   PMID 25847972
   ASC undergoes K63-linked ubiquitination by TRAF3. This encourages ASCspeck formation and inflammasome assembly (Guan et. al. 2015)..
- Ca2+_ion: level 1 if sa140 = 1 or sa146 = 1; otherwise 0
   inputs: E_Golgi apparatus (activates), E_endoplasmic reticulum-Golgi intermediate compartment (activates)
   PMID 26331680, PMID 26331680
   SARS-CoV E protein is capable of forming Ca2+ permeable ion channels in the golgi and ER/golgi intermediate compartment (ERGIC). Disruption of the Ca2+ balance in the cytoplasm activated the NLRP3 inflammasome in vitro (Nieto-Torres et. al. 2015). Possib le ion channel activity has also been observed in SARS-CoV-2 E protein (Tomar and Arkin 2020).. SARS-CoV E protein is capable of forming Ca2+ permeable ion channels in the golgi and ER/golgi intermediate compartment (ERGIC). Disruption of the Ca2+ balance in the cytoplasm activated the NLRP3 inflammasome in vitro (Nieto-Torres et. al. 2015). P
- NADP+_simple_molecule: level 1 if sa152 = 1 and sa154 = 1 and sa153 = 1 and sa161 = 1; otherwise 0
   inputs: Heme_simple_molecule (activates), O2_simple_molecule (activates), NADPH_simple_molecule (activates), HMOX1 (activates)
   https://identifiers.org/reactome:R-HSA-189398.2 Reactome ID: R-HSA-189398.2
- Biliverdin_simple_molecule: level 1 if sa152 = 1 and sa154 = 1 and sa153 = 1 and sa161 = 1; otherwise 0
   inputs: Heme_simple_molecule (activates), O2_simple_molecule (activates), NADPH_simple_molecule (activates), HMOX1 (activates)
   https://identifiers.org/reactome:R-HSA-189398.2 Reactome ID: R-HSA-189398.2
- H2O_simple_molecule: level 1 if sa152 = 1 and sa154 = 1 and sa153 = 1 and sa161 = 1; otherwise 0
   inputs: Heme_simple_molecule (activates), O2_simple_molecule (activates), NADPH_simple_molecule (activates), HMOX1 (activates)
   https://identifiers.org/reactome:R-HSA-189398.2 Reactome ID: R-HSA-189398.2
- CO_simple_molecule: level 1 if sa152 = 1 and sa154 = 1 and sa153 = 1 and sa161 = 1; otherwise 0
   inputs: Heme_simple_molecule (activates), O2_simple_molecule (activates), NADPH_simple_molecule (activates), HMOX1 (activates)
   https://identifiers.org/reactome:R-HSA-189398.2 Reactome ID: R-HSA-189398.2
- Fe2+_ion: level 1 if sa152 = 1 and sa154 = 1 and sa153 = 1 and sa161 = 1; otherwise 0
   inputs: Heme_simple_molecule (activates), O2_simple_molecule (activates), NADPH_simple_molecule (activates), HMOX1 (activates)
   https://identifiers.org/reactome:R-HSA-189398.2 Reactome ID: R-HSA-189398.2
- CASP1_cell (sa170): level 1 if csa10 = 1 and sa26 = 1; otherwise 0
   inputs: NLRP3 oligomer:ASC:proCaspase1_complex (activates), CTSG (activates)
   https://identifiers.org/reactome:R-HSA-448678.3 Reactome ID: R-HSA-448678.3
- CASP1_cell (sa171): level 1 if csa10 = 1 and sa26 = 1; otherwise 0
   inputs: NLRP3 oligomer:ASC:proCaspase1_complex (activates), CTSG (activates)
   https://identifiers.org/reactome:R-HSA-448678.3 Reactome ID: R-HSA-448678.3
- proIL-1B_cell (sa172): level 1 if sa15 = 1 and csa5 = 1; otherwise 0
   inputs: proIL-1B_cell (sa15) (activates), Caspase-1 Tetramer_complex (activates)
   https://identifiers.org/reactome:R-HSA-448703.4 Reactome ID: R-HSA-448703.4
- TXN_cell (sa175): level 1 if csa1 = 1 or sa7 = 1 and sa1 = 1; otherwise 0
   inputs: Thioredoxin:TXNIP_complex (activates), TXN_cell (sa7) (activates), Reactive Oxygen Species_simple_molecule (activates)
   Reactome ID: R-HSA-1250253.2 Reactome ID: R-HSA-1250280.1